OptFlux repository model iCyc792: Pentose and glucuronate interconversions
Organism: an organism that the file does not name
2 reactions and 1 gene.
The model file names no subsystems; reactions are grouped by the subsystem or pathway that their identifiers have in BiGG, VMH, KEGG or MetaCyc, so a group may be only a fragment of its pathway.

1. UTP:alpha-D-glucose-1-phosphate uridylyltransferase (rxn00213), EC 2.7.7.9
   H+ + UTP + Glucose-1-phosphate ⇌ PPi + UDP-glucose  (cytosol)

2. UDPglucose:NAD+ oxidoreductase (rxn00211), EC 1.1.1.22
   H2O + 2 NAD + UDP-glucose ⇌ 2 NADH + 3 H+ + UDPglucuronate  (cytosol)
   Genes: PCC7424_1850